Allene oxide synthase (Allene oxide synthase, chloroplastic, CYP74A, UniProt Q96242)

Organism: Arabidopsis thaliana
Cofactors: Heme
EC: 4.2.1.92

Reactions catalysed
13(S)-HPOTE => (9Z,13S,15Z)-12,13-epoxyoctadeca-9,11,15-trienoate + Water
(9S,10E,12Z,15Z)-9-hydroperoxyoctadeca-10,12,15-trienoic acid => 9,10-Epoxyoctadecatrienoic acid + Water